Compound: Triphenylethylene
KEGG compound C14134

[Properties]
- Formula: C20H16
- Exact mass: 256.1252
- Mol weight: 256.341

[Cross-references]
- CAS: 58-72-0
- PubChem: 7846948
- ChEBI: 35034
- NIKKAJI: J1.389G
